Category: Attention Deficit Disorder
Organism: Homo sapiens
Source: DisGeNet, disease

Members (21):
1. ADGRL3, AS3MT, CHRNA4, CHRNB2, CIC, CNR1, COMT, DRD2, DRD4, DRD5, FGD1, GIT1, GRM1, GRM5, GRM7, GRM8, PTPRD, SLC6A3, STS, TACR1, TPH2